Recon 2: Alkaloid synthesis
Organism: Homo sapiens
5 reactions and 5 genes.

1. Carboxylesterase (cocaine) (er) (COKECBESr), EC 3.1.1.1
   H2O + cocaine(1+) -> H+ + benzoate + ecgoninium methyl ester(1+)  (endoplasmic reticulum)
   Genes: CES2
   Evidence: PMID 9169443

2. ecgonine methyl esterase (ER) (EGMESTr), EC 3.1.1.-
   H2O + ecgoninium methyl ester(1+) -> H+ + ecgonine + methanol  (endoplasmic reticulum)
   Genes: AADAC
   Evidence: PMID 8063807
   Note: SAB  EC 3.1.1.-

3. Ecgonine isomerase (ER) (ECGISOr), EC 5.1.-.-
   ecgonine <-> pseudoecgonine  (endoplasmic reticulum)
   Evidence: PMID 8572717
   Note: SAB  reaction name uncertain

4. Pseudoecgonine CoA transferase (ER) (PECGONCOATr)
   ATP + H+ + CoA + pseudoecgonine -> AMP + Diphosphate + Pseudoecgonyl-CoA  (endoplasmic reticulum)
   Evidence: PMID 8572717
   Note: SAB EC 6.2.1.- name uncertain

5. N-Methylputrescine:oxygen oxidoreductase (deaminating) (NMPTRCOX), EC 1.4.3.6
   O2 + N-methylputrescinium(2+) -> Hydrogen peroxide + Ammonium + 1-methylpyrrolinium  (cytosol)
   Genes: (AOC1) or (AOC2) or (AOC3) or (AOC2)
   Evidence: PMID 2051998, 3111885